MNXR103953: RE3535

Reaction: prostaglandin D2 = 9-Deoxy-delta12-PGD2 + H2O
Not balanced or not checked.
Compounds:
- prostaglandin D2 (MNXM1105793; chebi:57406), C20H31O5, charge -1, SMILES CCCCC[C@H](O)/C=C/[C@H]1C(=O)C[C@H](O)[C@@H]1C/C=C\CCCC(=O)[O-]
- 9-Deoxy-delta12-PGD2 (MNXM151627; chebi:175297), C20H32O4, charge 0, SMILES CCCCC[C@H](O)C/C=C1/C(=O)CC[C@@H]1C/C=C\CCCC(=O)O
- H2O (WATER; mnx:WATER), H2O, charge 0, SMILES [H]O[H]

The same reaction in each source database:
- BiGG RE3535R (RE3535): H2O H2O + 9-deoxy-delta12-PGD2 = 2 H+ + Prostaglandin D2
